Peptide Model of the Mutant Proinsulin Syndrome. I. Design and Clinical Correlation
Peptide Model of the Mutant Proinsulin Syndrome. I. Design and Clinical Correlation. Balamurugan Dhayalan, et al. Front Endocrinol (Lausanne). 2022;13:821069. PMC8922534, F1

Genetic etiology, pathophysiology, and structural basis of Mutant Proinsulin Syndrome. (A) Overview of normal proinsulin production and maintenance of glucose homeostasis. (B) Solution structure of WT proinsulin () showing the A- (green), B- (blue), and C (black) domains and three native disulfide bridges (yellow spheres). Wild-type residues PheB24, LeuB15 and LeuA16, which are examined in this study as sites of mutation, are shown as red side chains. (C) Folding of proinsulin proceeds via sequential disulfide linkage steps from the fully unfolded state through one (1SS), two (2SS), and three disulfide bonded (3SS) conformational ensembles before reaching the native state (N). Chemical trapping experiments showed that the formation of B19-A20 disulfide as the predominant key first step in the hierarchical disulfide pathway (–). Reprinted with permission from Hua QX, et al. Biochemistry. 2001;40:12299-311. Copyright (2001) American Chemical Society. (D) Dominant mutations in the INS gene causing co-production of both WT and mutant proinsulin, leading to ER stress, β-cell dysfunction, and, ultimately, diabetes. Clinically identified mutations SerB24, ProB15 and ProA16 present with a spectrum of disease severity and age of diabetes onset.
